L-lysyl-[collagen] (cpd42368) in ModelSEED biochemistry

Consumed in:
- O2 + 2-Oxoglutarate + L-lysyl-[collagen] <=> CO2 + Succinate + (5R)-5-hydroxy-L-lysyl-[collagen] (rxn49076)
- H2O2 + L-lysyl-[collagen] + L-methionyl-[collagen] <=> 2 H2O + H+ + [collagen]-L-lysyl-N-S-L-methionyl-[collagen] (rxn56000)
- hypobromite + L-lysyl-[collagen] + L-methionyl-[collagen] <=> H2O + H+ + HBr + [collagen]-L-lysyl-N-S-L-methionyl-[collagen] (rxn56001)